Ortholog: metal regulatory transcription factor 2
KEGG ortholog K11485
Symbol: MTF2, PCL2

## Pathways
* Polycomb repressive complex (map03083)

## Functional classification
* KEGG Orthology (KO) > Brite Hierarchies > Protein families: genetic information processing > Transcription factors
* KEGG Orthology (KO) > Brite Hierarchies > Protein families: genetic information processing > Chromosome and associated proteins
* Transcription factors > Eukaryotic type > Zinc finger > Other zinc fingers
* Chromosome and associated proteins > Eukaryotic type > Histone modification proteins > Polycomb repressive complex (PRC) and associated proteins > PRC2.1

## Genes in model organisms
* Homo sapiens (human): MTF2
* Mus musculus (house mouse): Mtf2
* Drosophila melanogaster (fruit fly): Pcl
* Rattus norvegicus (rat): Mtf2
* Danio rerio (zebrafish): mtf2

## References
* O'Connell S et al. Polycomblike PHD fingers mediate conserved interaction with enhancer of zeste protein. J Biol Chem 276:43065-73 (2001) doi:10.1074/jbc.M104294200
* Simon JA and Kingston RE. Mechanisms of polycomb gene silencing: knowns and unknowns. Nat Rev Mol Cell Biol 10:697-708 (2009) doi:10.1038/nrm2763
* Li X et al. Mammalian polycomb-like Pcl2/Mtf2 is a novel regulatory component of PRC2 that can differentially modulate polycomb activity both at the Hox gene cluster and at Cdkn2a genes. Mol Cell Biol 31:351-64 (2011) doi:10.1128/MCB.00259-10
